Pathway figure: Kinase signaling pathways critical for induction and consolidation of LTF
Paper: Long-term dynamic profiles of cognitive kinases induced by different learning protocols. Yili Zhang, et al. Learn Mem. 2025;32(11-12). PMC12649790, F10
Text mining of the figure suggests these Homo sapiens genes: PRKAR1A, PRKAR1B, PRKAR2A, PRKAR2B, PRKACA, PRKACB, PRKACG, EIF2AK3, CRK, MAPK14, MAPK1, AIMP2, GRAP2, AHSA1, POLDIP2, MAPK11, MAPK12, MAPK13, MAPK3, MAPK8, MAPK9, MAPK10, ATF4, ATF2, CREB1, TGFB1, TGFB2, TGFB3

Caption: Schematic model of kinase signaling pathways critical for induction and consolidation of LTF. Modified from model of Zhang et al. (2021). Blue denotes the ERK/RSK/p38 MAPK feedback loop, green denotes the PKA/NT/Trk feedback loop. Red denotes pathways involving transcription factors CREB1 and CREB2. Dark blue denotes pathways involving TGF-β. Each number represents a signaling pathway. Arrowheads indicate activation; circular ends, repression
